SUSD1 (sushi domain containing 1)
Signalling relations curated in SPIKE. Organism: Homo sapiens.

Interacts with: ATF7IP (Y2H) [PMID 15231748]